Relations of Homo sapiens 5alpha-androstane-3alpha,17beta-diol in Recon X, through Pathway Commons
The pairs below are inferred automatically from reactions and complexes. Any citations are for those, not for the pair itself.

5alpha-androstane-3alpha,17beta-diol is produced from 17beta-hydroxy-5alpha-androstan-3-one [PMID 10487690, 11134149].
5alpha-androstane-3alpha,17beta-diol is used to produce 17beta-hydroxy-5alpha-androstan-3-one [PMID 10487690, 11134149].